MNXR129539: MALTET-RXN.c

Reaction: alpha-maltotriose (MNXM1104527) + beta-D-glucose (MNXM1364060) = alpha-maltotetraose (MNXM1104617) + H2O (WATER)
Mass and charge balanced.
Compounds:
- alpha-maltotriose (MNXM1104527; chebi:27931), C18H32O16, charge 0, SMILES OC[C@H]1O[C@H](O[C@H]2[C@H](O)[C@@H](O)[C@@H](O[C@H]3[C@H](O)[C@@H](O)[C@@H](O)O[C@@H]3CO)O[C@@H]2CO)[C@H](O)[C@@H](O)[C@@H]1O
- beta-D-glucose (MNXM1364060; chebi:15903), C6H12O6, charge 0, SMILES OC[C@H]1O[C@@H](O)[C@H](O)[C@@H](O)[C@@H]1O
- alpha-maltotetraose (MNXM1104617; chebi:61988), C24H42O21, charge 0, SMILES OC[C@H]1O[C@H](O[C@H]2[C@H](O)[C@@H](O)[C@@H](O[C@H]3[C@H](O)[C@@H](O)[C@@H](O[C@H]4[C@H](O)[C@@H](O)[C@@H](O)O[C@@H]4CO)O[C@@H]3CO)O[C@@H]2CO)[C@H](O)[C@@H](O)[C@@H]1O
- H2O (WATER; mnx:WATER), H2O, charge 0, SMILES [H]O[H]
EC numbers: 3.2.1.20 (alpha-glucosidase); 3.2.1.3 (glucan 1,4-alpha-glucosidase)

The same reaction in each source database:
- SABIO-RK 10231: H2O + Maltotetraose = beta-D-Glucose + Maltotriose
- ModelSEED rxn20164 (MALTET-RXN.c): H2O + Maltotetraose = beta-D-Glucose + Amylotriose
